Organism: Homo sapiens
Source: PhosphoSitePlus regulatory sites

Modified sites with a known effect (7):
- S255 phosphorylation: GKVMPTKsPPPPGGG | function: protein degradation | PMID 12586839
- T312 phosphorylation: QATQPLAtPVVSVTT | function: activity, induced | process: transcription, induced; transcription, altered | PMID 10849446; 38113141; 9858528
- T319 phosphorylation: TPVVSVTtPSLPPQG | function: activity, induced | process: transcription, altered | PMID 10849446; 9858528
- S355 phosphorylation: SALQGFNsPGMLSLG | function: activity, induced | PMID 10849446
- K403 sumoylation: TNQNISIkSEPISPP | process: cell differentiation, induced; transcription, inhibited | PMID 16484498; 16563226
- K403 acetylation: TNQNISIkSEPISPP | function: acetylation | process: cell differentiation, inhibited; transcription, induced | note: switch from sumoylation to acetylsation | PMID 16484498
- S408 phosphorylation: SIKSEPIsPPRDRMT | function: acetylation | process: cell differentiation, inhibited; transcription, induced; transcription, altered | note: switch from sumoylation to acetylsation | PMID 12691662; 15340086; 16484498

Protein: MEF2A (myocyte enhancer factor 2A)
Protein type: DNA-binding; Motility/polarity/chemotaxis; Transcription factor
UniProt: Q02078
